Participants:
- (R)-adrenaline [(R)-adrenaline(1+)] (inside): CHEBI:71406; formula C9H14NO3, charge 1; SMILES C[NH2+]C[C@H](O)c1ccc(O)c(O)c1
- 2 x H(+) [hydron] (outside): CHEBI:15378; formula H, charge 1; SMILES [H+]
- (R)-adrenaline [(R)-adrenaline(1+)] (outside): CHEBI:71406; formula C9H14NO3, charge 1; SMILES C[NH2+]C[C@H](O)c1ccc(O)c(O)c1
- 2 x H(+) [hydron] (inside): CHEBI:15378; formula H, charge 1; SMILES [H+]
Reaction SMILES (left to right): C[NH2+]C[C@H](O)C1=CC(O)=C(O)C=C1.[H+].[H+]>>C[NH2+]C[C@H](O)C1=CC(O)=C(O)C=C1.[H+].[H+]
Status: approved, transport across a membrane, chemically balanced.

Literature: PMID:7240171, PMID:8643547, PMID:7397111

These participants make up RHEA:73751: (R)-adrenaline(in) + 2 H(+)(out) = (R)-adrenaline(out) + 2 H(+)(in)
